Caption: Metabolic pathways of HBA, VA, and SA in white-rot fungus P. chrysosporium. Dotted arrows indicate the estimated reactions, and solid arrows indicate the reactions by identified enzymes including flavoprotein monooxygenase 2 (PcFPMO2), MHQ dioxygenases (PcMHQD), intradiol dioxygenase 1 (PcIDD1), and intradiol dioxygenase 2 (PcIDD2)
Paper: Metabolic mechanism of lignin-derived aromatics in white-rot fungi. Hiroyuki Kato, et al. Appl Microbiol Biotechnol. 2024 Dec 11;108(1). PMC11634970, F2
Pathway figure: Metabolic pathways of HBA, VA, and SA in white-rot fungus P
